FIS1 (SGD:S000001327)
GO-CAM causal activity model. Organism: Saccharomyces cerevisiae S288C.

Annotated activities:
- FIS1 acts in peroxisome organization [mutant phenotype: PMID 16968746]
- FIS1 acts in peroxisome fission [genetic interaction: PMID 18445678]
- FIS1 has no recorded molecular function [no data found: GO_REF:0000015]
- FIS1 acts in mitochondrial fission [mutant phenotype: PMID 11038183]
Other statements:
- FIS1 (located in mitochondrial outer membrane) [high throughput direct assay: PMID 16407407]
- FIS1 (located in mitochondrion) [high throughput direct assay: PMID 24769239]
- FIS1 (located in peroxisome) [direct assay: PMID 16968746]